Atrochrysone carboxyl ACP thioesterase (gene TPCB, UniProt Q4WQZ6, HMDBP12600); also called ACTE, Trypacidin synthesis protein B

Organism: Aspergillus fumigatus Af293
EC: 3.1.2.-
Specific function: Atrochrysone carboxyl ACP thioesterase; part of the gene cluster that mediates the biosynthesis of trypacidin, a mycotoxin with antiprotozoal activity and that plays a role in the infection process (PubMed:26278536, PubMed:26242966). The pathway begins with the synthesis of atrochrysone thioester by the polyketide synthase (PKS) tpcC (PubMed:26242966). The atrochrysone carboxyl ACP thioesterase tpcB then breaks the thioester bond and releases the atrochrysone carboxylic acid from tpcC (PubMed:26242966). The decarboxylase tpcK converts atrochrysone carboxylic acid to atrochrysone which is further reduced into emodin anthrone (PubMed:26242966). The next step is performed by the emodin anthrone oxygenase tpcL that catalyzes the oxidation of emodin anthrone to emodin (PubMed:26242966). Emodin O-methyltransferase encoded by tpcA catalyzes methylation of the 8-hydroxy group of emodin to form questin (PubMed:26242966). Ring cleavage of questin by questin oxidase tpcI leads to desmethylsulochrin via several intermediates including questin epoxide (By similarity). Another methylation step catalyzed by tpcM leads to the formation of sulochrin which is further converted to monomethylsulfochrin by tpcH. Finally, the tpcJ catalyzes the conversion of monomethylsulfochrin to trypacidin (PubMed:26242966). Trypacidin is toxic for human pulmonary and bronchial epithelial cells by initiating the intracellular formation of nitric oxide (NO) and hydrogen peroxide (H(2)O(2)), thus triggering host necrotic cell death (PubMed:22319557). The trypacidin pathway is also able to produce endocrocin via a distinct route from the endocrocin Enc pathway (PubMed:26242966).
Domains: Lactamase_B (PF00753)

Associated metabolites
Anthrone

Gene Ontology
Biological process: secondary metabolite biosynthetic process
Molecular function: metal ion binding; hydrolase activity

References
PMID 16372009, PMID 22319557, PMID 26278536, PMID 26242966